sulfite dehydrogenase (quinone)
EC 1.8.5.6
Class: Oxidoreductases > Acting on a sulfur group of donors > With a quinone or similar compound as acceptor
Systematic name: sulfite:quinone oxidoreductase
Also called: soeABC (gene name)

Reaction
  sulfite + a quinone + H2O = sulfate + a quinol

Reactions in KEGG
  Sulfite + Quinone + H2O <=> Sulfate + Hydroquinone (R11487)

Substrates
  sulfite; quinone; H2O

Products
  sulfate; quinol

Pathways
  Sulfur metabolism (map00920)
  Metabolic pathways (map01100)
  Microbial metabolism in diverse environments (map01120)

Comment
  This membrane-bound bacterial enzyme catalyses the direct oxidation of sulfite to sulfate in the cytoplasm. The enzyme, characterized from the bacteria Ruegeria pomeroyi and Allochromatium vinosum, is a complex that consists of a membrane anchor (SoeC) and two cytoplasmic subunits: an iron-sulfur protein (SoeB) and a molybdoprotein that contains a [4Fe-4S] iron-sulfur cluster (SoeA). cf. EC 1.8.2.1, sulfite dehydrogenase (cytochrome).

Orthologs
  sulfite dehydrogenase (quinone) subunit SoeA (soeA, K21307)

History
  EC 1.8.5.6 created 2016

References
  Dahl C et al. Sulfite oxidation in the purple sulfur bacterium Allochromatium vinosum: identification of SoeABC as a major player and relevance of SoxYZ in the process. Microbiology 159:2626-38 (2013) PMID:24030319
